Organism: Sus scrofa
Source: PhosphoSitePlus regulatory sites

Modified sites with a known effect (1):
- Y217 phosphorylation: KRFPRPVyCNLCESS | domain C1_1 | function: intracellular localization | note: necessary for serum-induced export from nucleus to cytoplasm | PMID 22199356

Protein: DGKA (diacylglycerol kinase alpha)
Protein type: EC 2.7.1.107; Kinase, lipid; Lipid Metabolism - glycerolipid; Lipid Metabolism - glycerophospholipid; Motility/polarity/chemotaxis
UniProt: P20192
